Relations of Homo sapiens LINC00683 in Comparative Toxicogenomics Database, through Pathway Commons

LINC00683 is affected by S-(1,2-dichlorovinyl)-L-cysteine [PMID 35811015]; lipopolysaccharide [PMID 35811015]; propofol [PMID 35238236]; sodium arsenite [PMID 29301061].